Protoheme biosynthesis in Mycobacterium leprae (strain TN)

Class: Porphyrin-containing compound metabolism

Member: Coproporphyrinogen III oxidase, gene cgoX (ML1044), UniProt Q50008, EC 1.3.3.15
  coproporphyrinogen III + 3 O2 => coproporphyrin III + 3 H2O2 [RHEA:43436]
  Cofactors: FAD
  Location: Cytoplasm
  Evidence for the pathway: by similarity
Member: Coproporphyrin III ferrochelatase, gene cpfC (ML1805), UniProt Q9CBM2, EC 4.99.1.9
  coproporphyrin III + Fe(2+) => Fe-coproporphyrin III + 2 H(+) [RHEA:49572]
  Location: Cytoplasm
  Function: Involved in coproporphyrin-dependent heme b biosynthesis. Catalyzes the insertion of ferrous iron into coproporphyrin III to form Fe-coproporphyrin III.
  Evidence for the pathway: by sequence model
